Calculated pathway for the reaction of 1 with NHC 2 (M06-2X/Def2TZVP//M06-2X/6-31G(d) level). Gibbs energies of intermediates (and transition states) are in kcal mol−1. Compounds 3, 5 and 6, outlined by a dotted line, are isolable
Aluminacyclopropene–phosphine complex: a carbene-exchange reagent†. Huihui Xu, et al. Chem Sci. 2025 Jun 30;16(31). PMC12235645, F3
